GCGR: pathway-derived functional interactions
Reactome functional interaction network. Organism: Homo sapiens.

GCGR acts on [catalysis] GNB2, GNB3, GNB4, GNG10, GNG11, GNG12, GNG13, GNG3, GNG4, GNG5, GNG7, GNG8.
GCGR acts on and is acted on by [catalysis, same complex, shared input] GNAS, GNB1, GNG2.
GCGR is acted on by [catalysis, same complex, shared input] GCG.
GCGR is acted on by [catalysis, shared input] ADORA2B, CYSLTR1, CYSLTR2.
GCGR is functionally linked, without direction, to [same complex, shared input] GNA11, GNA14, GNA15, GNAQ.